KIF1A (kinesin family member 1A)
Signalling relations curated in SPIKE. Organism: Homo sapiens.

Upstream: ATM regulates (effect not stated) KIF1A by phosphorylation. Shelly
Interacts with: KIF1A [PMID 15014437]; KIF1A [PMID 15014437]